Chorismate biosynthesis in Shouchella clausii (strain KSM-K16) (Alkalihalobacillus clausii)

Class: Metabolic intermediate biosynthesis

Sub-pathway: chorismate from D-erythrose 4-phosphate and phosphoenolpyruvate
Step 2 of 7: 3-dehydroquinate synthase, gene aroB (ABC1893), UniProt Q5WGS7, EC 4.2.3.4
  7-phospho-2-dehydro-3-deoxy-D-arabino-heptonate = 3-dehydroquinate + phosphate [RHEA:21968]
  Cofactors: Co(2+), Zn(2+), NAD(+)
  Location: Cytoplasm
  Function: Catalyzes the conversion of 3-deoxy-D-arabino-heptulosonate 7-phosphate (DAHP) to dehydroquinate (DHQ).
  Evidence for the pathway: by sequence model
Step 3 of 7: 3-dehydroquinate dehydratase, gene aroD (ABC0536), UniProt Q5WKM9, EC 4.2.1.10
  3-dehydroquinate = 3-dehydroshikimate + H2O [RHEA:21096]
  Function: Involved in the third step of the chorismate pathway, which leads to the biosynthesis of aromatic amino acids. Catalyzes the cis-dehydration of 3-dehydroquinate (DHQ) and introduces the first double bond of the aromatic ring to yield 3-dehydroshikimate.
  Evidence for the pathway: by sequence model
Step 4 of 7: Shikimate dehydrogenase (NADP(+)), gene aroE (ABC1638), UniProt Q5WHI2, EC 1.1.1.25
  shikimate + NADP(+) = 3-dehydroshikimate + NADPH + H(+) [RHEA:17737]
  Function: Involved in the biosynthesis of the chorismate, which leads to the biosynthesis of aromatic amino acids. Catalyzes the reversible NADPH linked reduction of 3-dehydroshikimate (DHSA) to yield shikimate (SA).
  Evidence for the pathway: by sequence model
Step 6 of 7: 3-phosphoshikimate 1-carboxyvinyltransferase, gene aroA (ABC1903), UniProt Q5WGR7, EC 2.5.1.19
  3-phosphoshikimate + phosphoenolpyruvate => 5-O-(1-carboxyvinyl)-3-phosphoshikimate + phosphate [RHEA:21256]
  Location: Cytoplasm
  Function: Catalyzes the transfer of the enolpyruvyl moiety of phosphoenolpyruvate (PEP) to the 5-hydroxyl of shikimate-3-phosphate (S3P) to produce enolpyruvyl shikimate-3-phosphate and inorganic phosphate.
  Evidence for the pathway: by sequence model
Step 7 of 7: Chorismate synthase, gene aroC (ABC1892), UniProt Q5WGS8, EC 4.2.3.5
  5-O-(1-carboxyvinyl)-3-phosphoshikimate = chorismate + phosphate [RHEA:21020]
  Cofactors: FMNH2
  Evidence for the pathway: by sequence model
